Relations of Homo sapiens RGL1 in Comparative Toxicogenomics Database, through Pathway Commons
Pathway Commons computed the links between genes from records about chemicals. Many just mean that two genes share a chemical or a treatment in the cited papers.

RGL1 has its expression controlled by ESR2 [PMID 19059307, 20404318]; PPARA [PMID 19710929, 20110263].
RGL1 has its state changed by AQP7 [PMID 11972053, 32406909]; AQP9 [PMID 11972053, 19341753, 32406909]; AS3MT [PMID 28537708, 32406909]; CTSL [PMID 23968587, 32406909]; GSTO1 [PMID 16930657, 32406909]; PNP [PMID 12928150, 19248796, 32406909]; SLCO1B1 [PMID 16479312, 32406909].
RGL1 is affected by (-)-demecolcine [PMID 23649840]; (-)-epigallocatechin 3-gallate [PMID 22079256]; 17beta-estradiol [PMID 20404318]; 2,3,7,8-tetrachlorodibenzodioxine [PMID 20106945, 21632981, 26238291, 32109520, 34747641]; 5-aza-2'-deoxycytidine [PMID 23300844]; Arsenic Trioxide [PMID 19128835]; CGP 52608 [PMID 28238834]; FR900359 [PMID 37730182]; Vincristine [PMID 23649840]; aflatoxin B1 [PMID 27153756]; aristolochic acid A [PMID 33212167]; arsenite(3-) [PMID 32406909]; atrazine [PMID 22378314]; benzo[a]pyrene [PMID 20064835, 20713471, 21632981, 22228805, 30157460]; benzo[e]pyrene [PMID 30157460]; bisphenol A [PMID 25181051, 26063408, 29275510, 30951980, 31601247]; butyric acid [PMID 33770205]; carbamazepine [PMID 25979313]; chromium(6+) [PMID 30690063]; cisplatin [PMID 23300844]; copper(II) sulfate [PMID 19549813, 19789285]; cyclosporin A [PMID 25562108, 27989131]; cytarabine [PMID 21198554]; entinostat [PMID 27188386, 33770205]; formaldehyde [PMID 23649840].
RGL1 is affected by fulvestrant [PMID 31601247]; hydrogen peroxide [PMID 20044591]; isobutanol [PMID 29432896]; leflunomide [PMID 28988120]; melphalan [PMID 22363485]; menadione [PMID 20044591]; methapyrilene [PMID 30157460]; methyl methanesulfonate [PMID 23649840]; mocetinostat [PMID 33770205]; nickel sulfate [PMID 22714537]; ochratoxin A [PMID 30559759]; panobinostat [PMID 33770205]; paracetamol [PMID 21420995]; pirinixic acid [PMID 19710929]; potassium chromate [PMID 22079256, 22714537]; quercetin [PMID 21632981]; raloxifene hydrochloride [PMID 19059307]; rotenone [PMID 29955902]; sulforaphane [PMID 26833863]; sunitinib [PMID 31533062]; tacedinaline [PMID 33770205]; tamoxifen [PMID 19059307]; trichostatin A [PMID 28542535, 33770205]; urethane [PMID 28818685]; valproic acid [PMID 23179753, 24935251, 25979313, 27188386, 29501571, 33770205].
RGL1 is affected by vorinostat [PMID 22083351, 33770205]; zoledronic acid [PMID 24714768].
RGL1 is in a complex with G3BP1; RORA.